Reaction: ATP + 2-Deoxy-5-keto-D-gluconic acid <-> ADP + 2-Deoxy-5-keto-D-gluconic acid 6-phosphate (SABIO-RK)